KNG1: innate immunity interactions
Curated in InnateDB. Organism: Homo sapiens.

ACE cleaves KNG1 (protein cleavage; ACE as enzyme, KNG1 as enzyme target). cleavage assay, epithelial cell, ovary cell line, PMID 7683654